Organism: Escherichia coli K-12
Cofactors: ferroheme b
EC: 1.11.1.21
Copies in the complex: 4

## Function
Involved in catalase activity. Bifunctional enzyme with both catalase and broad- spectrum peroxidase activity. Displays also NADH oxidase, INH lyase and isonicotinoyl-NAD synthase activity.

## Reactions catalysed
L-Phenylalanine + Oxygen <=> Carbon dioxide + 2-Phenylacetamide

Enzyme or complex: Catalase Peroxidase (Catalase-peroxidase, katG, UniProt P13029)